Low-passage DP-EVs inhibiting the BMP signaling pathway in ORSCs and MxCs
miR-140-5p in Small Extracellular Vesicles From Human Papilla Cells Stimulates Hair Growth by Promoting Proliferation of Outer Root Sheath and Hair Matrix Cells. Yuxin Chen, et al. Front Cell Dev Biol. 2020;8:593638. PMC7793747, F1

Schematic illustration of low-passage DP-EVs inhibiting the BMP signaling pathway in ORSCs and MxCs. In cultured scalp follicles, miR-140-5p–enriched EVs derived from DPCs were transferred to ORSCs and MxCs. miR-140-5p could suppress the BMP pathway by directly binding to and repressing BMP2. Down-regulation of endogenous BMP2 resulted in inhibition of SMAD5 serine phosphorylation in ORSCs and MxCs, leading in turn to cell proliferation and hair growth. ORSC, outer root sheath cell; MxC, hair matrix cell; DSCs, dermal sheath cell; IRSC, inner root sheath cell; DPC, dermal papilla cell; DP-EV, dermal papilla-derived extracellular vesicle.

Automatic matches of the figure's words to Mus musculus gene names (unchecked): hs, Bmp2, Smad5, Ds, dp
